EC 2.7.4.22: UMP kinase (BRENDA) (part 2 of 3)
Reaction: ATP + UMP = ADP + UDP

Lee, S.E.; Kim, S.Y.; Kim, C.M.; Kim, M.K.; Kim, Y.R.; Jeong, K.; Ryu, H.J.; Lee, Y.S.; Chung, S.S.; Choy, H.E.; Rhee, J.H. The pyrH gene of Vibrio vulnificus is an essential in vivo survival factor (2007), Infect. Immun., 75, 2795-2801.
Organisms: Vibrio vulnificus, Vibrio vulnificus MO6-24/O
Protein: and strain CMM1474 [Vibrio vulnificus, Vibrio vulnificus MO6-24/O]
Substrates and products: ATP + UMP <=> ADP + UDP [Vibrio vulnificus, Vibrio vulnificus MO6-24/O]
Specific activity: 0.00014 µmol/min/mg (R62H/D77N mutant, without UTP, no activity with 1 mM UTP) [Vibrio vulnificus]; 0.0002 µmol/min/mg (R62H mutant, without UTP, no activity with 1 mM UTP) [Vibrio vulnificus]; 0.0003 µmol/min/mg (D77N mutant, without UTP, no activity with 1 mM UTP) [Vibrio vulnificus]; 0.00613 µmol/min/mg (wild-type, with 1 mM UTP) [Vibrio vulnificus]; 0.01238 µmol/min/mg (wild-type, without UTP) [Vibrio vulnificus]
Variants: D77N (no activity) [Vibrio vulnificus]; R62H (no activity) [Vibrio vulnificus]; R62H/D77N (strain CMM1474, reduced virulence) [Vibrio vulnificus]
Cloning: overexpression in Escherichia coli, site directed mutagenesis [Vibrio vulnificus]
Purification: of the recombinant proteins [Vibrio vulnificus]
Names used: pyrH [Vibrio vulnificus]; UMP kinase [Vibrio vulnificus]; UMPKs [Vibrio vulnificus]; uridine monophosphate kinase [Vibrio vulnificus]; uridylate kinase [Vibrio vulnificus]

Evrin, C.; Straut, M.; Slavova-Azmanova, N.; Bucurenci, N.; Onu, A.; Assairi, L.; Ionescu, M.; Palibroda, N.; Barzu, O.; Gilles, A. Regulatory mechanisms differ in UMP kinases from Gram-negative and Gram-positive bacteria (2007), J. Biol. Chem., 282, 7242-7253.
Organisms: Bacillus subtilis, Enterococcus faecalis, Haemophilus influenzae, Salmonella enterica subsp. enterica serovar Typhimurium, Staphylococcus aureus, Streptococcus pneumoniae, Escherichia coli, Neisseria meningitidis
Protein: pyrH (O31749) [Bacillus subtilis]; pyrH (A7ZWB7) [Escherichia coli]; pyrH (P65932) [Neisseria meningitidis]
Substrates and products: ATP + UMP <=> ADP + UDP [Salmonella enterica subsp. enterica serovar Typhimurium, Staphylococcus aureus, Haemophilus influenzae, Enterococcus faecalis, Streptococcus pneumoniae, Bacillus subtilis, Escherichia coli, Neisseria meningitidis]
Metals and ions: Mg2+ [Salmonella enterica subsp. enterica serovar Typhimurium, Staphylococcus aureus, Haemophilus influenzae, Enterococcus faecalis, Streptococcus pneumoniae, Bacillus subtilis, Escherichia coli, Neisseria meningitidis]
Activators (+): 3'-anthraniloyl-dGTP [Haemophilus influenzae, Escherichia coli, Neisseria meningitidis]; 3'-anthraniloyl-dGTP (strong activator) [Streptococcus pneumoniae, Bacillus subtilis]; 7-deaza-dGTP [Haemophilus influenzae, Streptococcus pneumoniae, Bacillus subtilis, Escherichia coli, Neisseria meningitidis]; dGTP [Haemophilus influenzae, Streptococcus pneumoniae, Bacillus subtilis, Escherichia coli, Neisseria meningitidis]; GMP [Haemophilus influenzae]; GMP (not activating) [Streptococcus pneumoniae, Bacillus subtilis]; GMP-PNP [Streptococcus pneumoniae, Bacillus subtilis, Escherichia coli]; GMP-PNP (GMP-PNP) [Haemophilus influenzae]; GMP-PNP (less activating) [Neisseria meningitidis]; GTP (0.5 mM) [Staphylococcus aureus, Enterococcus faecalis, Streptococcus pneumoniae]; GTP (at 0.5 mM) [Salmonella enterica subsp. enterica serovar Typhimurium]; GTP (0.5 mM, independent of the concentrations of Mg2+) [Haemophilus influenzae]; GTP (0.5 mM, more activating at low concentrations of ATP) [Bacillus subtilis]; GTP (0.5 mM, reverses the inhibition of excess UMP, it increases the affinity for ATP) [Escherichia coli, Neisseria meningitidis]; ITP [Haemophilus influenzae, Streptococcus pneumoniae, Bacillus subtilis, Escherichia coli, Neisseria meningitidis]; GMP is not activating [Neisseria meningitidis]; XTP [Haemophilus influenzae, Streptococcus pneumoniae, Bacillus subtilis, Escherichia coli, Neisseria meningitidis]
Inhibitors (-): 5-bromo-UMP (not inhibitory) [Enterococcus faecalis, Escherichia coli, Haemophilus influenzae, Streptococcus pneumoniae]; 5-Bromo-UTP [Bacillus subtilis]; 5-Bromo-UTP (less inhibitory than UTP) [Enterococcus faecalis, Escherichia coli, Haemophilus influenzae]; 5-Bromo-UTP (more inhibitory than UTP) [Streptococcus pneumoniae]; 5-fluoro-UTP [Bacillus subtilis]; 5-fluoro-UTP (like UTP) [Enterococcus faecalis, Escherichia coli, Haemophilus influenzae]; 5-fluoro-UTP (less inhibitory than UTP) [Streptococcus pneumoniae]; 5-iodo-UMP (not inhibitory) [Enterococcus faecalis, Escherichia coli, Haemophilus influenzae, Streptococcus pneumoniae]; 5-iodo-UTP [Bacillus subtilis]; 5-iodo-UTP (less inhibitory than UTP) [Enterococcus faecalis, Escherichia coli, Haemophilus influenzae]; 5-iodo-UTP (more inhibitory than UTP) [Streptococcus pneumoniae]; dUTP (five times weaker than UTP) [Bacillus subtilis, Escherichia coli, Haemophilus influenzae, Streptococcus pneumoniae]; TTP (not inhibitory) [Bacillus subtilis, Enterococcus faecalis, Escherichia coli, Haemophilus influenzae, Streptococcus pneumoniae]; UMP [Bacillus subtilis]; UMP (excess UMP at high concentrations, UTP deminishes this inhibition) [Escherichia coli, Haemophilus influenzae, Neisseria meningitidis]; UMP (excess UMP at high concentrations) [Streptococcus pneumoniae]; UTP (inhibition not affected by Mg2+ and UMP) [Bacillus subtilis, Enterococcus faecalis]; UTP (0.25 mM, 0.5 mM, GTP, UMP and high concentrations of Mg2+ protects against inhibition by UTP, decreases the affinity for ATP, inhibition only without Mg2+) [Escherichia coli, Haemophilus influenzae]; UTP (0.25 mM, 0.5 mM, UMP protects against inhibition by UTP, decreases the affinity for ATP, inhibition only without Mg2+) [Neisseria meningitidis]; UTP [Streptococcus pneumoniae]
Ki: 0.11 mM for UMP (at 2.0 mM ATP, without GTP) [Neisseria meningitidis]; 0.17 mM for UMP (at 12 mM ATP, without GTP) [Haemophilus influenzae]; 0.23 mM for UMP (at 10 mM ATP, without GTP) [Neisseria meningitidis]; 0.31 mM for UMP (at 1.0 mM ATP, without GTP) [Haemophilus influenzae]; 0.44 mM for UMP (at 2.0 mM ATP, without GTP) [Escherichia coli]; 0.6 mM for UMP (at 2.0 mM ATP, without GTP) [Escherichia coli]; 0.66 mM for UMP (at 2.0 mM ATP, without GTP, no inhibition at 30 mM ATP) [Bacillus subtilis]; 4.4 mM for UMP (at 2.0 mM ATP, without GTP) [Streptococcus pneumoniae]
IC50: 0.01 mM for UTP (at 0.05 mM UMP, UMP protects for inhibition by Mg2+ free UTP) [Neisseria meningitidis]; 0.13 mM for UTP (at 0.2 mM UMP, UMP protects for inhibition by Mg2+ free UTP) [Neisseria meningitidis]
KM: 0.0087 mM for UMP (in presence of 2.0 mM ATP without GTP) [Neisseria meningitidis]; 0.01 mM for UMP (in presence of 2.0 mM ATP without GTP) [Bacillus subtilis]; 0.0156 mM for UMP (in presence of 10.0 mM ATP without GTP) [Neisseria meningitidis]; 0.0274 mM for UMP (in presence of 2.0 mM ATP and 0.5 mM GTP) [Bacillus subtilis]; 0.04 mM for UMP (in presence of 1.0 mM ATP and 0.5 mM GTP) [Haemophilus influenzae]; 0.04 mM for UMP (in presence of 1.0 mM ATP without GTP) [Haemophilus influenzae]; 0.046 mM for UMP (in presence of 2.0 mM ATP without GTP) [Escherichia coli]; 0.047 mM for UMP (in presence of 0.2 mM ATP and 0.5 mM GTP) [Escherichia coli]; 0.0492 mM for UMP (in presence of 0.2 mM ATP without GTP) [Escherichia coli]; 0.05 mM for UMP (in presence of 12.0 mM ATP and 0.5 mM GTP) [Haemophilus influenzae]; 0.051 mM for UMP (in presence of 2.0 mM ATP and 0.5 mM GTP) [Escherichia coli]; 0.0574 mM for UMP (in presence of 10.0 mM ATP and 0.5 mM GTP) [Neisseria meningitidis]; 0.0997 mM for UMP (in presence of 2.0 mM ATP and 0.5 mM GTP) [Streptococcus pneumoniae]; 0.1 mM for UMP (in presence of 12.0 mM ATP without GTP) [Haemophilus influenzae]; 0.1 mM for UMP (in presence of 2.0 mM ATP and 0.5 mM GTP) [Neisseria meningitidis]; 0.1056 mM for UMP (in presence of 30 mM ATP and 0.5 mM GTP) [Streptococcus pneumoniae]; 0.131 mM for UMP (in presence of 30 mM ATP without GTP) [Bacillus subtilis]; 0.15 mM for ATP (in presence of 1.0 mM UMP without GTP) [Escherichia coli]; 0.15 mM for UMP (in presence of 30 mM ATP without GTP) [Streptococcus pneumoniae]; 0.155 mM for UMP (in presence of 30 mM ATP and 0.5 mM GTP) [Bacillus subtilis]; 0.2 mM for ATP (in presence of 1.0 mM UMP and 0.5 mM GTP) [Escherichia coli]; 0.207 mM for UMP (in presence of 2.0 mM ATP, 0.5 mM UTP and 0.5 mM GTP) [Escherichia coli]; 0.23 mM for ATP (in presence of 0.1 mM UMP without GTP) [Escherichia coli]; 0.26 mM for ATP (in presence of 2.0 mM ATP, 0.5 mM UTP and 0.5 mM GTP) [Escherichia coli]; 0.27 mM for ATP (in presence of 0.1 mM UMP and 0.5 mM GTP) [Escherichia coli]; 0.46 mM for ATP (in presence of 0.1 mM UMP and 0.5 mM GTP) [Haemophilus influenzae]; 0.6 mM for ATP (in presence of 1.0 mM UMP and 0.5 mM GTP) [Haemophilus influenzae]; 0.77 mM for ATP (in presence of 2.0 mM ATP and 0.5 mM UTP) [Escherichia coli]; 0.83 mM for ATP (in presence of 0.05 mM UMP and 0.5 mM GTP) [Neisseria meningitidis]; 0.9 mM for ATP (in presence of 1.0 mM UMP and 0.5 mM GTP) [Staphylococcus aureus]; 0.92 mM for ATP (in presence of 1.0 mM UMP and 0.5 mM GTP) [Streptococcus pneumoniae]; 0.93 mM for ATP (in presence of 0.1 mM UMP and 0.5 mM GTP) [Bacillus subtilis]; 1 mM for ATP (in presence of 0.5 mM UTP) [Escherichia coli]; 1.57 mM for ATP (in presence of 0.1 mM UMP without GTP) [Haemophilus influenzae]; 1.62 mM for ATP (in presence of 1.0 mM UMP without GTP) [Haemophilus influenzae]; 1.69 mM for UMP (in presence of 2.0 mM ATP and 0.5 mM UTP) [Escherichia coli]; 1.79 mM for ATP (in presence of 1.0 mM UMP and 0.5 mM GTP) [Bacillus subtilis]; 1.98 mM for ATP (in presence of 1.0 mM UMP and 0.5 mM GTP) [Neisseria meningitidis]; 2.64 mM for ATP (in presence of 1.0 mM UMP without GTP) [Staphylococcus aureus]; 2.98 mM for ATP (in presence of 0.05 mM UMP without GTP) [Neisseria meningitidis]; 3.22 mM for ATP (in presence of 1.0 mM UMP without GTP) [Neisseria meningitidis]; 4.5 mM for ATP (in presence of 0.5 mM UTP) [Haemophilus influenzae]; 9.8 mM for ATP (in presence of 1.0 mM UMP without GTP) [Streptococcus pneumoniae]; 10.4 mM for ATP (in presence of 0.1 mM UMP without GTP) [Bacillus subtilis]; 14.5 mM for ATP (in presence of 1.0 mM UMP without GTP) [Bacillus subtilis]; 22.2 mM for UMP (in presence of 2.0 mM ATP without GTP) [Streptococcus pneumoniae]; 30 mM for ATP (in presence of 0.5 mM UTP) [Bacillus subtilis]
Specific activity: 1.7 µmol/min/mg (at 2.0 mM ATP, without GTP) [Enterococcus faecalis]; 2.7 µmol/min/mg (at 2.0 mM ATP, without GTP) [Bacillus subtilis]; 3.7 µmol/min/mg (at 2.0 mM ATP, without GTP) [Streptococcus pneumoniae]; 4.6 µmol/min/mg (at 2.0 mM ATP, without GTP) [Staphylococcus aureus]; 5.1 µmol/min/mg (activity dependent of concentrations of ATP, at 2.0 mM ATP, without GTP) [Neisseria meningitidis]; 9.1 µmol/min/mg (activity independent of concentrations of ATP, at 2.0 mM ATP, without GTP) [Haemophilus influenzae]; 9.1 µmol/min/mg (at 8.0 mM ATP, without GTP) [Enterococcus faecalis]; 9.7 µmol/min/mg (at 2.0 mM ATP, with 0.5 mM GTP) [Enterococcus faecalis]; 10.2 µmol/min/mg (at 8.0 mM ATP, with 0.5 mM GTP) [Neisseria meningitidis]; 11.3 µmol/min/mg (at 8.0 mM ATP, without GTP) [Neisseria meningitidis]; 11.8 µmol/min/mg (at 8.0 mM ATP, without GTP) [Haemophilus influenzae]; 12.8 µmol/min/mg (at 8.0 mM ATP, without GTP) [Staphylococcus aureus]; 18.1 µmol/min/mg (at 8.0 mM ATP, without GTP) [Bacillus subtilis]; 19.4 µmol/min/mg (at 8.0 mM ATP, with 0.5 mM GTP) [Enterococcus faecalis]; 23.5 µmol/min/mg (at 2.0 mM ATP, with 0.5 mM GTP) [Staphylococcus aureus]; 23.6 µmol/min/mg (at 8.0 mM ATP, with 0.5 mM GTP) [Staphylococcus aureus]; 26.1 µmol/min/mg (at 2.0 mM ATP, without GTP) [Escherichia coli]; 28.1 µmol/min/mg (at 8.0 mM ATP, without GTP) [Escherichia coli]; 28.6 µmol/min/mg (at 2.0 mM ATP, with 0.5 mM GTP) [Bacillus subtilis]; 38.9 µmol/min/mg (at 8.0 mM ATP, without GTP) [Streptococcus pneumoniae]; 39.1 µmol/min/mg (at 8.0 mM ATP, with 0.5 mM GTP) [Bacillus subtilis]; 46.8 µmol/min/mg (activity independent of concentrations of ATP, at 2.0 mM ATP, without GTP) [Salmonella enterica subsp. enterica serovar Typhimurium]; 47.5 µmol/min/mg (at 8.0 mM ATP, without GTP) [Salmonella enterica subsp. enterica serovar Typhimurium]; 52.8 µmol/min/mg (at 2.0 mM ATP, with 0.5 mM GTP) [Haemophilus influenzae]; 57.7 µmol/min/mg (at 2.0 mM ATP, with 0.5 mM GTP) [Neisseria meningitidis]; 60.5 µmol/min/mg (at 8.0 mM ATP, with 0.5 mM GTP) [Haemophilus influenzae]; 65.9 µmol/min/mg (at 2.0 mM ATP, with 0.5 mM GTP) [Escherichia coli]; 68.5 µmol/min/mg (at 2.0 mM ATP, with 0.5 mM GTP) [Streptococcus pneumoniae]; 71.1 µmol/min/mg (at 8.0 mM ATP, with 0.5 mM GTP) [Escherichia coli]; 87.4 µmol/min/mg (at 8.0 mM ATP, with 0.5 mM GTP) [Streptococcus pneumoniae]; 124.2 µmol/min/mg (at 8.0 mM ATP, with 0.5 mM GTP) [Salmonella enterica subsp. enterica serovar Typhimurium]; 134.3 µmol/min/mg (at 2.0 mM ATP, with 0.5 mM GTP) [Salmonella enterica subsp. enterica serovar Typhimurium]
Variants: N137A (Tm 10°C lower than wild type, loss of cooperativity with ATP, sensitive to activation by GTP) [Bacillus subtilis]; N140A (cooperative inhibition by GTP and UTP is altered, lower thermodynamic stability) [Escherichia coli]; T135A (Tm 10°C lower than wild type, loss of cooperativity with ATP, increase in Km for UMP, sensitive to activation by GTP) [Bacillus subtilis]; T135A/N137A (Tm 10°C lower than wild type, at pH 7.4 in 50 mM Tris irreversible inactivated within hours) [Bacillus subtilis]
Subunits: hexamer (gel filtration) [Staphylococcus aureus, Enterococcus faecalis, Streptococcus pneumoniae, Bacillus subtilis, Neisseria meningitidis]; hexamer (gel permeation) [Salmonella enterica subsp. enterica serovar Typhimurium, Haemophilus influenzae, Escherichia coli]
Cloning: expression in Escherichia coli [Salmonella enterica subsp. enterica serovar Typhimurium, Staphylococcus aureus, Haemophilus influenzae, Enterococcus faecalis, Streptococcus pneumoniae, Neisseria meningitidis]; expression in Escherichia coli, site directed mutagenesis [Bacillus subtilis, Escherichia coli]
Purification: of the recombinant protein by affinity chromatography [Salmonella enterica subsp. enterica serovar Typhimurium, Staphylococcus aureus, Enterococcus faecalis, Streptococcus pneumoniae, Bacillus subtilis, Neisseria meningitidis]; of the recombinant protein by affinity chromatography, no difference in activity compared to the wild type [Haemophilus influenzae, Escherichia coli]
Names used: ATP:UMP phosphotransferase [Salmonella enterica subsp. enterica serovar Typhimurium, Staphylococcus aureus, Haemophilus influenzae, Enterococcus faecalis, Streptococcus pneumoniae, Bacillus subtilis, Escherichia coli, Neisseria meningitidis]; UMP kinase [Salmonella enterica subsp. enterica serovar Typhimurium, Staphylococcus aureus, Haemophilus influenzae, Enterococcus faecalis, Streptococcus pneumoniae, Bacillus subtilis, Escherichia coli, Neisseria meningitidis]; uridine monophosphate kinase [Salmonella enterica subsp. enterica serovar Typhimurium, Staphylococcus aureus, Haemophilus influenzae, Enterococcus faecalis, Streptococcus pneumoniae, Bacillus subtilis, Neisseria meningitidis]; uridylate kinase [Salmonella enterica subsp. enterica serovar Typhimurium, Staphylococcus aureus, Haemophilus influenzae, Enterococcus faecalis, Streptococcus pneumoniae, Bacillus subtilis, Neisseria meningitidis]

Tu, J.L.; Chin, K.H.; Wang, A.H.; Chou, S.H. The crystallization of apo-form UMP kinase from Xanthomonas campestris is significantly improved in a strong magnetic field (2007), Acta Crystallogr. Sect. F, F63, 438-442.
Organisms: Xanthomonas campestris pv. campestris, Xanthomonas campestris pv. campestris 17
Protein: XC1936 gene fragment [Xanthomonas campestris pv. campestris, Xanthomonas campestris pv. campestris 17]
Subunits: hexamer (apo-form XC1936) [Xanthomonas campestris pv. campestris]
Crystal structure: apo-form UMPK, 2.35 A resolution, crystallisation is significantly improved in a strong magnetic field, buffer-screening procedure, 20 mM N-(2-acetamido)-2-iminodiacetic acid (ADA) pH 6.8, 5 mM beta-mercaptoethanol and 0.02% NaN3, sitting-drop vapour diffusion in 96-well plates, 100 K, monoclinic space group P212121, unit-cell paramerters a = 111.45, b = 120.07, c = 125.79A [Xanthomonas campestris pv. campestris]
Cloning: expression in Escherichia coli BL21 (DE3)-pLysS, overexpression of the Hig6-tagged target protein is induced by the addition of 0.5 mM IPTG at 20°C for 21 h, SeMet-substituted XC1936 is expressed in a similar way [Xanthomonas campestris pv. campestris]
Purification: immobilized metal-affinity chromatography (IMAC) on a nickel column, SDS-PAGE, further purified by FPLC on an anion-exchange column, greater than 99% purity [Xanthomonas campestris pv. campestris]
Application: drug development (since bacterial UMPKs are specific for the phosphorylation of UMP only and differ from eukaryotic dual-specificity UMP/CMP kinases) [Xanthomonas campestris pv. campestris]
Names used: UMP kinase [Xanthomonas campestris pv. campestris]; UMPK [Xanthomonas campestris pv. campestris]; uridylate kinase [Xanthomonas campestris pv. campestris]

Egeblad-Welin, L.; Welin, M.; Wang, L.; Eriksson, S. Structural and functional investigations of Ureaplasma parvum UMP kinase--a potential antibacterial drug target (2007), FEBS J., 274, 6403-6414.
Organisms: Ureaplasma parvum
Protein: pyrH (Q9PPX6) (pyrH (Q9PPX6): plasmid pET-14b containing cDNA for UMPK, expression in Escherichia coli BL21 (DE3), overexpression by induction with isopropyl-b-d-thiogalactoside; pyrH (Q9PPX6): gene pyrH)
Natural substrates and products: ATP + UMP <=> ADP + UDP (two-substrate kinetics with UMP and ATP)
Cofactors: ATP (a stoichiometry between Mg2+ and ATP of 2:1 gives 1.6fold higher catalytic rates compared to a 1:1 stoichiometry)
Metals and ions: Mg2+ (a stoichiometry between Mg2+ and ATP of 2:1 gave 1.6fold higher catalytic rates, compared to a 1:1 stoichiometry); Mg2+ (a stoichiometry between Mg2+ and ATP of 2:1 gives 1.6fold higher catalytic rates compared to a 1:1 stoichiometry)
Activators (+): GTP has no detectable effect on UpUMPK activity unlike UMPKs from other bacteria; no activation of wild-type enzyme and F133 mutants by GTP
Inhibitors (-): phosphate (phosphate-inhibited UpUMPK activity with an IC50 value of 1 mM, the molar content of phosphate in the soluble UMPK is 4%); UTP (an end-product inhibitor competitive against UMP and noncompetitive towards ATP; UTP is a competitive inhibitor against UMP and a noncompetitive inhibitor towards ATP, the positive cooperativity behavior with ATP is altered by the presence of UTP)
Ki: inhibition knetics; 0.7 mM for UTP (competitive inhibitor towards UMP); 0.7 mM for UTP (versus UMP, pH 6.8); 1.2 mM for UTP (noncompetitive inhibitor towards ATP); 1.2 mM for UTP (versus ATP, pH 6.8)
IC50: 1 mM for phosphate (phosphate ion is found in the active site)
KM: with ATP as the variable substrate, the kinetic curves show a detectable deviation from Michaelis-Menten kinetics, especially at low substrate concentrations, the best fit is therefore to the Hill equation, giving an n value of 1.54 +/- 0.10, demonstrating positive cooperativity with ATP, coupled spectrophotometric assay; MPK exhibited Michaelis-Menten kinetics; 0.214 mM for UMP (pH 6.8); 0.214 mM for UMP (recombinant UpUMPK)
Variants: F133A (site-directed mutagenesis, activity is only 20% of the wild-type, still no activation by GTP, with variable UMP concentration and fixed ATP concentration exhibits negative cooperativity with UMP, Hill coefficient 0.85); F133A (site-directed mutagenesis, the mutant enzyme is not activated by GTP and exhibits negative cooperativity with UMP); F133N (site-directed mutagenesis, activity is only 50% of the wild-type, still no activation by GTP, demonstrating that F133N is involved in subunit interactions but apparently not in GTP activation, with variable UMP concentration and fixed ATP concentration exhibits negative cooperativity with UMP, Hill coefficient 0.65, marked decrease in activity); F133N (site-directed mutagenesis, the mutant enzyme is not activated by GTP and exhibits negative cooperativity with UMP)
Subunits: hexamer (trimer of dimers, crystallization, the forces that hold the hexamer together are (a) hydrophobic interactions between the dimeric couples A + B, C + D and E + F (b) a few hydrogen bonds, and a hydrophobic interaction between A + C, B + E and D + F, and (c) electrostatic forces in the central channel of the hexamer between B, C and F, and A, D and E); three-dimensional structure, residue F133 is involved in subunit interaction, the monomer subunit consists of an alpha? beta-fold with a nine-stranded twisted beta-sheet surrounded by eight alpha-helices and one 310 helix, overview
pH optimum: 6.8; 6.8 (purified recombinant enzyme)
Crystal structure: purified recombinant enzyme, X-ray diffraction structure determination and analysis at 2.5 A resolution; UMPK with N-terminal His-tag, in complex with a phosphate ion, co-crystallized with UMP, and UTP, cross-talk region between two subunits of UpUMPK is identified, vapor diffusion, hanging drop, 0.2 m ammonium fluoride and 20% (w/v) poly(ethylene glycol) 3350, 15°C, enzyme concentration is 1.8 mg/ml, 5 mM GTP, resolution of 2.5 A, space group P 1 21 1, cell dimensions a =79.8, b = 96.6, c = 96.3 A, beta = 105.8
Cloning: gene pyrH, DNA and amino acid sequence determination, analysis, and comparisons; the mutants UpUMPKF133N and UpUMPK-F133A are constructed by site-directed mutagenesis using the plasmid pET-14b containing cDNA for UMPK, expression in Escherichia coli BL21 (DE3), overexpression by induction with isopropyl-beta-D-thiogalactoside
Purification: metal affinity column using the gravity flow procedure, purity determined by SDS-PAGE
Application: drug development (potential drug target for development of antimicrobial agents, diseases such as urethritis and prostatitis); drug development (the enzyme is a potential antibacterial drug target)
Names used: bacterial and archaeal UMPKs all belong to the amino acid kinase family; UMP kinase; UMPK; uridine monophosphate kinase

Meier, C.; Carter, L.G.; Sainsbury, S.; Mancini, E.J.; Owens, R.J.; Stuart, D.I.; Esnouf, R.M. The crystal structure of UMP kinase from Bacillus anthracis (BA1797) reveals an allosteric nucleotide-binding site (2008), J. Mol. Biol., 381, 1098-1105.
Organisms: Bacillus anthracis, Bacillus anthracis BA1797
Protein: Q81S73 (Q81S73: vector pDEST14 is transformed into Escherichia coli B834(DE3)) [Bacillus anthracis, Bacillus anthracis BA1797]
Natural substrates and products: ATP + UMP -> ADP + UDP [Bacillus anthracis, Bacillus anthracis BA1797]; ATP + UMP -> ADP + UDP (an essential metabolic step with a structure-based mechanism for the allosteric behavior of bacterial enzyme, overview) [Bacillus anthracis, Bacillus anthracis BA1797]
Cofactors: ATP (the cofactor, in addition to binding in the active sites, also interacts with separate binding pocket, with an allosteric binding site, located near the center of the hexameric structure) [Bacillus anthracis]
Metals and ions: Mg2+ [Bacillus anthracis]
Activators (+): GTP (UTP inhibition, but not GTP activation, is sensitive to Mg2+ levels) [Bacillus anthracis]
Inhibitors (-): UTP (UTP inhibition, but not GTP activation, is sensitive to Mg2+ levels) [Bacillus anthracis]
Localisation: cytosol [Bacillus anthracis]
Subunits: hexamer (trimer of dimers forming a staggered hexagonal ring) [Bacillus anthracis]; homohexamer [Bacillus anthracis]
Crystal structure: purified recombinant enzyme in complex with ATP, 300 nl sitting drops containing 1.5 mg/mL purified protein are mixed with 3.3 mM ATP, 0.33 mM MgCl2, 66 mM Li2SO4, 3% PEG 3000, 33 mM imidazole, pH 8.0, and 20 mM spermine tetrahydrochloride, equilibration against a reservoir solution of 200 mM Li2SO4, 10% PEG 3000, and 100 mM imidazole, pH 8.0, cryoprotection in 70% reservoir solution with 30% glycerol, 2 days, X-ray diffraction structure determination and analysis at 2.82 A resolution [Bacillus anthracis]; UMP kinase in complex with ATP and Mg2+ at 2.82 A resolution, 0.2 M lithium sulfate, 10% polyethylene glycol 3000, 0.1 M imidazole, pH 8.0, space group P 61 2 2, allosteric nucleotide-binding site identified, a structural model for the allosteric regulation presented [Bacillus anthracis]
Cloning: expression of the His-tagged enzyme in Escherichia coli strain B834(DE3) [Bacillus anthracis]; vector pDEST14 is transformed into Escherichia coli B834(DE3) [Bacillus anthracis]
Purification: Ni-NTA affinity chromatography and gel filtration [Bacillus anthracis]; recombinant His-tagged enzyme from Escherichia coli strain B834(DE3) by nickel affinity chromatography and gel filtration [Bacillus anthracis]
Application: medicine (interest in new therapies against anthrax has arisen from its potential for bioterrorism. The allosteric pocket of the enzyme, with its atypical configuration of side chains, may provide a particularly suitable site for pharmacological intervention) [Bacillus anthracis]
Names used: the enzyme belongs to the NMP family [Bacillus anthracis]; UMP kinase [Bacillus anthracis]; uridine monophosphate kinase [Bacillus anthracis]; uridylate kinase [Bacillus anthracis]

Chilom, C.; Gazdaru, D.; Bucurenci, N.; Straut, M.; Geanta, C.; Popescu, A. Fluorescent study of the interaction between Staphylococcus aureus UMP kinase and UTP (2007), J. Optoelectron. Adv. Mater., 9, 2585-2588.
Organisms: Staphylococcus aureus
Natural substrates and products: UMP kinase exhibits an intrinsic fluorescence, due to its unique tryptophan, decreasing with the increase of UTP concentration
Names used: UMP kinase

Meyer, P.; Evrin, C.; Briozzo, P.; Joly, N.; Barzu, O.; Gilles, A.M. Structural and functional characterization of Escherichia coli UMP kinase in complex with its allosteric regulator GTP (2008), J. Biol. Chem., 283, 36011-36018.
Organisms: Escherichia coli
Protein: pyrH (P0A7E9)
Natural substrates and products: ATP + UMP -> ADP + UDP (the enzyme regulatory mechanisms involve GTP and UTP, overview)
Substrates and products: ATP + UMP -> ADP + UDP (movements induced by binding uridine nucleotides, GTP and UTP interaction mechanism, analysis, overview); MgATP2- + UMP -> MgADP- + UDP; Asp93 appears as one of the key amino acids in the transfer of information from the regulatory site to the active site
Cofactors: ATP
Metals and ions: Mg2+ (required)
Activators (+): GTP; GTP (allosteric activator, the GTP-binding site, situated at 15 A from the UMP-binding site and at 24 A from the ATP-binding site, is delineated by two contiguous dimers. movements induced by binding GTP, overview. UTP and GTP are tightly coupled in both wild-type enzyme and N140A variant)
Inhibitors (-): UMP (substrate inhibition); UTP (Mg-free competitive cooperative inhibitor, the inhibition is reversible by GTP. UTP and GTP are tightly coupled in both wild-type enzyme and N140A variant)
Ki: 0.44 mM for UMP (pH 7.4, 30°C, wild-type enzyme, in absence of GTP); 0.44 mM for UMP (D159N mutant protein, 2 mM ATP); 10.9 mM for UMP (pH 7.4, 30°C, mutant N72A/D93A, in absence of GTP); 10.9 mM for UMP (N72A/D93A/D159N mutant protein, 2 mM ATP)
KM: reaction kinetics; 0.0238 mM for UMP (pH 7.4, 30°C, mutant D93A); 0.0238 mM for UMP (D93A/D159N mutant protein, 2 mM ATP); 0.024 mM for UMP (pH 7.4, 30°C, mutant N72A/D93A); 0.024 mM for UMP (N72A/D93A/D159N mutant protein, 2 mM ATP); 0.0244 mM for UMP (D93A/D159N mutant protein, 2 mM ATP, 0.5 mM GTP); 0.0246 mM for UMP (N72A/D93A/D159N mutant protein, 2 mM ATP, 0.5 mM GTP); 0.0275 mM for UMP (D93A/D159N mutant protein, 0.2 mM ATP, 0.5 mM GTP); 0.0321 mM for UMP (pH 7.4, 30°C, mutant N72A); 0.0321 mM for UMP (N72A/D159N mutant protein, 2 mM ATP); 0.0357 mM for UMP (D93A/D159N mutant protein, 0.2 mM ATP); 0.046 mM for UMP (pH 7.4, 30°C, wild-type enzyme); 0.046 mM for UMP (D159N mutant protein, 2 mM ATP); 0.0478 mM for UMP (N72A/D159N mutant protein, 2 mM ATP, 0.5 mM GTP); 0.05 mM for UMP (D159N mutant protein, 0.2 mM ATP); 0.05 mM for UMP (N140A/D159N mutant protein, 0.2 mM ATP); 0.051 mM for UMP (D159N mutant protein, 2 mM ATP, 0.5 mM GTP); 0.0593 mM for UMP (D159N mutant protein, 0.2 mM ATP, 0.5 mM GTP); 0.0739 mM for UMP (N140A/D159N mutant protein, 0.2 mM ATP, 0.5 mM GTP); 0.0755 mM for UMP (D93A/D159N mutant protein, 0.2 mM ATP, 0.5 mM GTP, 0.5 mM UTP); 0.0788 mM for UMP (D93A/D159N mutant protein, 0.2 mM ATP, 0.5 mM UTP); 0.1086 mM for UMP (N140A/D159N mutant protein, 0.2 mM ATP, 0.5 mM GTP, 0.5 mM UTP); 0.1812 mM for UMP (N140A/D159N mutant protein, 0.2 mM ATP, 0.5 mM UTP); 0.19 mM for ATP (pH 7.4, 30°C, wild-type enzyme); 0.19 mM for MgATP2- (D159N mutant protein, 0.3 mM UMP); 0.2 mM for MgATP2- (D159N mutant protein, 1 mM UMP, 0.5 mM GTP); 0.207 mM for UMP (D159N mutant protein, 0.2 mM ATP, 0.5 mM GTP, 0.5 mM UTP); 0.21 mM for MgATP2- (D159N mutant protein, 0.3 mM UMP); 0.21 mM for MgATP2- (N140A/D159N mutant protein, 0.3 mM UMP, 0.5 mM GTP); 0.23 mM for MgATP2- (N140A/D159N mutant protein, 0.3 mM UMP, 0.5 mM GTP, 0.5 mM UTP); 0.24 mM for MgATP2- (D159N mutant protein, 0.3 mM UMP, 0.5 mM GTP); 0.25 mM for MgATP2- (N140A/D159N mutant protein, 0.3 mM UMP); 0.26 mM for MgATP2- (D159N mutant protein, 0.3 mM UMP, 0.5 mM GTP, 0.5 mM UTP); 0.27 mM for MgATP2- (D93A/D159N mutant protein, 0.3 mM UMP); 0.27 mM for MgATP2- (D93A/D159N mutant protein, 0.3 mM UMP, 0.5 mM GTP); 0.36 mM for ATP (pH 7.4, 30°C, mutant D93A); 0.36 mM for MgATP2- (D93A/D159N mutant protein, 0.3 mM UMP); 0.4 mM for MgATP2- (N72A/D159N mutant protein, 1 mM UMP, 0.5 mM GTP); 0.41 mM for MgATP2- (D93A/D159N mutant protein, 1 mM UMP, 0.5 mM GTP); 0.53 mM for MgATP2- (N140A/D159N mutant protein, 0.3 mM UMP, 0.5 mM UTP); 0.59 mM for ATP (pH 7.4, 30°C, mutants N72A and N72A/D93A); 0.59 mM for MgATP2- (D93A/D159N mutant protein, 0.3 mM UMP, 0.5 mM GTP, 0.5 mM UTP); 0.59 mM for MgATP2- (N72A/D159N mutant protein, 0.3 mM UMP); 0.59 mM for MgATP2- (N72A/D93A/D159N mutant protein, 0.3 mM UMP); 0.64 mM for MgATP2- (D93A/D159N mutant protein, 0.3 mM UMP, 0.5 mM UTP); 0.66 mM for MgATP2- (N72A/D93A/D159N mutant protein, 1 mM UMP, 0.5 mM GTP); 0.77 mM for MgATP2- (D159N mutant protein, 0.3 mM UMP, 0.5 mM UTP); 1.69 mM for UMP (D159N mutant protein, 0.2 mM ATP, 0.5 mM UTP)
Specific activity: 23.8 µmol/min/mg (D159N mutant protein, 0.3 mM UMP, 0.5 mM UTP); 30.4 µmol/min/mg (N140A/D159N mutant protein, 0.2 mM ATP, 0.5 mM UTP); 36.3 µmol/min/mg (D93A/D159N mutant protein, 0.2 mM ATP, 0.5 mM GTP, 0.5 mM UTP); 36.8 µmol/min/mg (D159N mutant protein, 0.2 mM ATP, 0.5 mM UTP); 38.1 µmol/min/mg (D93A/D159N mutant protein, 0.2 mM ATP, 0.5 mM UTP); 38.4 µmol/min/mg (D93A/D159N mutant protein, 0.2 mM ATP, 0.5 mM GTP); 40.7 µmol/min/mg (D93A/D159N mutant protein, 0.2 mM ATP); 46.1 µmol/min/mg (D159N mutant protein, 0.2 mM ATP); 46.6 µmol/min/mg (D159N mutant protein, 0.2 mM ATP, 0.5 mM GTP, 0.5 mM UTP); 48.9 µmol/min/mg (N140A/D159N mutant protein, 0.2 mM ATP); 51.4 µmol/min/mg (N72A/D93A/D159N mutant protein, 2 mM ATP, 0.5 mM GTP); 51.9 µmol/min/mg (D159N mutant protein, 0.2 mM ATP, 0.5 mM GTP); 52.7 µmol/min/mg (N72A/D93A/D159N mutant protein, 2 mM ATP); 55.7 µmol/min/mg (N140A/D159N mutant protein, 0.2 mM ATP, 0.5 mM GTP, 0.5 mM UTP); 57.6 µmol/min/mg (D93A/D159N mutant protein, 0.3 mM UMP, 0.5 mM GTP, 0.5 mM UTP); 58.2 µmol/min/mg (N140A/D159N mutant protein, 0.2 mM ATP, 0.5 mM GTP); 60.8 µmol/min/mg (D93A/D159N mutant protein, 0.3 mM UMP, 0.5 mM UTP); 61.5 µmol/min/mg (D93A/D159N mutant protein, 0.3 mM UMP); 61.6 µmol/min/mg (D159N mutant protein, 0.3 mM UMP); 61.6 µmol/min/mg (N72A/D159N mutant protein, 0.3 mM UMP); 62.3 µmol/min/mg (D93A/D159N mutant protein, 0.3 mM UMP, 0.5 mM GTP); 62.4 µmol/min/mg (D159N mutant protein, 0.3 mM UMP); 76.1 µmol/min/mg (N72A/D93A/D159N mutant protein, 1 mM UMP, 0.5 mM GTP); 77.1 µmol/min/mg (D93A/D159N mutant protein, 2 mM ATP); 78.3 µmol/min/mg (N140A/D159N mutant protein, 0.3 mM UMP, 0.5 mM UTP); 78.7 µmol/min/mg (N72A/D93A/D159N mutant protein, 0.3 mM UMP); 81.9 µmol/min/mg (N140A/D159N mutant protein, 0.3 mM UMP); 83.4 µmol/min/mg (D93A/D159N mutant protein, 2 mM ATP, 0.5 mM GTP); 84.2 µmol/min/mg (D159N mutant protein, 1 mM UMP, 0.5 mM GTP); 84.2 µmol/min/mg (N72A/D159N mutant protein, 1 mM UMP, 0.5 mM GTP); 90.7 µmol/min/mg (D93A/D159N mutant protein, 0.3 mM UMP); 91.7 µmol/min/mg (D159N mutant protein, 0.3 mM UMP, 0.5 mM GTP, 0.5 mM UTP); 92.5 µmol/min/mg (D159N mutant protein, 2 mM ATP); 92.5 µmol/min/mg (N72A/D159N mutant protein, 2 mM ATP); 93.9 µmol/min/mg (D93A/D159N mutant protein, 1 mM UMP, 0.5 mM GTP); 98.2 µmol/min/mg (N140A/D159N mutant protein, 0.3 mM UMP, 0.5 mM GTP, 0.5 mM UTP); 99.6 µmol/min/mg (D159N mutant protein, 0.3 mM UMP, 0.5 mM GTP); 100.3 µmol/min/mg (D159N mutant protein, 2 mM ATP, 0.5 mM GTP); 100.3 µmol/min/mg (N72A/D159N mutant protein, 2 mM ATP, 0.5 mM GTP); 110.5 µmol/min/mg (N140A/D159N mutant protein, 0.3 mM UMP, 0.5 mM GTP)
Variants: D159N (site-directed mutagenesis); D159N (used as reference enzyme); D93A (site-directed mutagenesis, inhibition by UTP appears significantly altered in the case of the D93A mutant as compared to the wild-type enzyme, the D93A substitution completely suppresses the related subunit-subunit hydrogen bonds between its main chain and Asp93, no inhibition by UTP in presence or absence of GTP. The Tm of the D93A variant is 10°C lower than that of the wild-type enzyme); D93A/D159N (D93 involved in hydrogen bond between the subunits of a dimer, mutation decreases the cooperativity for UTP binding and suppresses the reversal by GTP of UTP inhibition); N140A (site-directed mutagenesis, UTP and GTP are tightly coupled in both wild-type enzyme and N140A variant. The Tm of the mutant variant is 10°C lower than that of the wild-type enzyme); N140A/D159N (in N140A mutant protein is the cooperativity of inhibition caused by UTP suppressed); N72A (site-directed mutagenesis, no inhibition by UTP in presence or absence of GTP); N72A/D159N (N72 involved in hydrogen bond between the subunits); N72A/D93A (site-directed mutagenesis, the N72A mutation has less severe effects on enzyme activity regulation than the D93A substitution, reduced inhibition by UTP in absence of GTP, no inhibition in presence of GTP. The Tm of the mutant variant is 15°C lower than that of the wild-type enzyme); N72A/D93A/D159N (N72, D93 involved in hydrogen bonds between the subunits)
Subunits: hexamer (quaternary structure, overview); homohexamer (crystal structure)
pH optimum: 7.4 (assay at)
pH range: 7.4-8.5
Temperature optimum: 30 °C (assay at)
Thermal stability: thermal stability of the N72A/D159N variant is close to that of the D159N variant, temperature of half-inactivation of the D93A/D159N variant is 10°C lower than that of the D159N variant, temperature of half-inactivation of the D93A/D159N variant is 15°C lower than that of the D159N variant,
Crystal structure: D159N, hanging drop vapor diffusion method; purified recombinant UMP kinase mutant D159N, bound to GTP, by hanging drop vapour diffusion method, 0.004 ml of protein solution containing 4 mg/ml UMPK mutant in 50 mM Tris-HCl, pH 8.0, and 100 mM NaCl, mixed with 0.004 ml precipitant solution containing 22.5 mM GTP and 21.5% w/v PEG 400 in 100 mM sodium acetate, pH 4.6, equilibration against reservoir solution containing 43% PEG 400, 20°C, X-ray diffraction structure determination and analysis at 2.8-3.0 A resolution, molecular replacement and structure modelling
Cloning: expression of His-tagged wild-type and mutant enzymes in Escherichia coli strain BL21(DE3); His-tagged version expressed in Escherichia coli BL21(DE3)
Purification: recombinant His-tagged wild-type and mutant enzymes from Escherichia coli strain BL21(DE3) by nickel affinity chromatography and gel filtration
Names used: UMP kinase